D-arg and D-orn metabolism in Mus musculus
Subsystem of iMM1415, a genome-scale metabolic model of Mus musculus. It holds 2 reactions and 1 gene.

reaction | equation | compartment | EC | gene rule | PMID
D-arginine oxidase, perixosomal | D-Arginine + H2O + O2 → 2-Oxoarginine + Hydrogen peroxide + Ammonium | peroxisome/glyoxysome | 1.4.3.3 | Dao | -
D-ornithine oxidase, perixosomal | H2O + O2 + D-Ornithine → 5-Amino-2-oxopentanoate + Hydrogen peroxide + Ammonium | peroxisome/glyoxysome | 1.4.3.3 | Dao | -